# Enterobactin Biosynthesis (PW002048)

Organism: Escherichia coli K-12 MG1655
Source: ECMDB

## Reactions of these enzymes among the pathway's metabolites
1. Adenosine triphosphate + 2,3-Dihydroxybenzoic acid => Pyrophosphate + (2,3-Dihydroxybenzoyl)adenylic acid; enzyme: Enterobactin synthase component E (entE), Enterobactin synthase component F (entF), Isochorismatase (entB)
2. Chorismate => Isochorismate (PMID 22102590); enzyme: Isochorismate synthase entC (entC)

## Proteins
2,3-dihydro-2,3-dihydroxybenzoate dehydrogenase (entA, b0596, P15047); Enterobactin synthase component E (entE, b0594, P10378); Enterobactin synthase component F (entF, b0586, P11454); Isochorismatase (entB, b0595, P0ADI4); Isochorismate synthase entC (entC, b0593, P0AEJ2)

## Metabolites
(2,3-Dihydroxybenzoyl)adenylic acid; 2,3-Dihydroxybenzoic acid; Adenosine monophosphate; Adenosine triphosphate; Chorismate; Enterochelin; Hydrogen ion; Isochorismate; NAD; NADH; Pyrophosphate; Pyruvic acid; Water